Bean yellow dwarf virus replication-associated protein A
KEGG ortholog K21520
Symbol: C1
EC: 3.1.21.-

Functional classification
KEGG Orthology (KO) > Brite Hierarchies > Viral protein families > Viral proteins
Viral proteins > ssDNA viruses > Bean yellow dwarf virus

References
Hefferon KL and Dugdale B. Independent expression of Rep and RepA and their roles in regulating bean yellow dwarf virus replication. J Gen Virol 84:3465-72 (2003) PMID:14645928
